MNXR166609: reaction in the MetaNetX namespace

Reaction: UDP + H(+) + alpha-D-Glc-(1->3)-L-alpha-D-Hep-(1->3)-L-alpha-D-Hep-(1->5)-[alpha-Kdo-(2->4)]-alpha-Kdo-(2->6)-lipid A = UDP-alpha-D-glucose + L-alpha-D-Hep-(1->3)-L-alpha-D-Hep-(1->5)-[alpha-Kdo-(2->4)]-alpha-Kdo-(2->6)-lipid A (E. coli)
Mass and charge balanced.
Compounds:
- UDP (MNXM1102128; chebi:58223), C9H11N2O12P2, charge -3, SMILES O=C1C=CN([C@@H]2O[C@H](COP(=O)([O-])OP(=O)([O-])[O-])[C@@H](O)[C@H]2O)C(=O)N1
- H(+) (MNXM1; mnx:PROTON), H, charge 1, SMILES [H+]
- alpha-D-Glc-(1->3)-L-alpha-D-Hep-(1->3)-L-alpha-D-Hep-(1->5)-[alpha-Kdo-(2->4)]-alpha-Kdo-(2->6)-lipid A (MNXM734817; chebi:61997), C130H230N2O56P2, charge -6, SMILES CCCCCCCCCCCCCC(=O)O[C@H](CCCCCCCCCCC)CC(=O)O[C@@H]1[C@@H](NC(=O)C[C@@H](CCCCCCCCCCC)OC(=O)CCCCCCCCCCC)[C@H](OC[C@H]2O[C@H](OP(=O)([O-])[O-])[C@H](NC(=O)C[C@H](O)CCCCCCCCCCC)[C@@H](OC(=O)C[C@H](O)CCCCCCCCCCC)[C@@H]2O)O[C@H](CO[C@]2(C(=O)[O-])C[C@@H](O[C@]3(C(=O)[O-])C[C@@H](O)[C@@H](O)[C@@H]([C@H](O)CO)O3)[C@@H](O[C@H]3O[C@H]([C@@H](O)CO)[C@@H](O)[C@H](O[C@H]4O[C@H]([C@@H](O)CO)[C@@H](O)[C@H](O[C@H]5O[C@H](CO)[C@@H](O)[C@H](O)[C@H]5O)[C@@H]4O)[C@@H]3O)[C@@H]([C@H](O)CO)O2)[C@H]1OP(=O)([O-])[O-]
- UDP-alpha-D-glucose (MNXM1364019; chebi:58885), C15H22N2O17P2, charge -2, SMILES O=C1C=CN([C@@H]2O[C@H](COP(=O)([O-])OP(=O)([O-])O[C@H]3O[C@H](CO)[C@@H](O)[C@H](O)[C@H]3O)[C@@H](O)[C@H]2O)C(=O)N1
- L-alpha-D-Hep-(1->3)-L-alpha-D-Hep-(1->5)-[alpha-Kdo-(2->4)]-alpha-Kdo-(2->6)-lipid A (E. coli) (MNXM733104; chebi:61507), C124H220N2O51P2, charge -6, SMILES CCCCCCCCCCCCCC(=O)O[C@H](CCCCCCCCCCC)CC(=O)O[C@@H]1[C@@H](NC(=O)C[C@@H](CCCCCCCCCCC)OC(=O)CCCCCCCCCCC)[C@H](OC[C@H]2O[C@H](OP(=O)([O-])[O-])[C@H](NC(=O)C[C@H](O)CCCCCCCCCCC)[C@@H](OC(=O)C[C@H](O)CCCCCCCCCCC)[C@@H]2O)O[C@H](CO[C@]2(C(=O)[O-])C[C@@H](O[C@]3(C(=O)[O-])C[C@@H](O)[C@@H](O)[C@@H]([C@H](O)CO)O3)[C@@H](O[C@H]3O[C@H]([C@@H](O)CO)[C@@H](O)[C@H](O[C@H]4O[C@H]([C@@H](O)CO)[C@@H](O)[C@H](O)[C@@H]4O)[C@@H]3O)[C@@H]([C@H](O)CO)O2)[C@H]1OP(=O)([O-])[O-]

The same reaction in each source database:
- Rhea 29915: L-alpha-D-Hep-(1->3)-L-alpha-D-Hep-(1->5)-[alpha-Kdo-(2->4)]-alpha-Kdo-(2->6)-lipid A (E. coli) + UDP-alpha-D-glucose = alpha-D-Glc-(1->3)-L-alpha-D-Hep-(1->3)-L-alpha-D-Hep-(1->5)-[alpha-Kdo-(2->4)]-alpha-Kdo-(2->6)-lipid A + UDP + H(+)
